Putrescine biosynthesis via agmatine pathway in Escherichia coli (strain SE11)

Class: Amine and polyamine biosynthesis

Sub-pathway: putrescine from agmatine
Step 1 of 1: Agmatinase, gene speB (ECSE_3205), UniProt B6I775, EC 3.5.3.11
  agmatine + H2O = urea + putrescine [RHEA:13929]
  Cofactors: Mn(2+)
  Function: Catalyzes the formation of putrescine from agmatine.
  Evidence for the pathway: by sequence model
